Chlorzoxazone
Homo sapiens, Comparative Toxicogenomics Database, MeSH D002753

Chlorzoxazone results in decreased activity of protein:
- CYP1B1 (PMID 33814510)

Chlorzoxazone results in increased activity of protein:
- KCNN4 (PMID 14985237)

Interactions in context:
- CYB5A protein promotes the reaction [CYP2E1 protein results in increased hydroxylation of Chlorzoxazone] (PMID 15728263)
- CYP1A2 protein affects the metabolism of Chlorzoxazone (PMID 14586387)
- [5-bromotryptamine analog results in decreased activity of CYP2E1 protein] which results in decreased metabolism of Chlorzoxazone (PMID 26599973)
- [5-chlorotryptamine analog results in decreased activity of CYP2E1 protein] which results in decreased metabolism of Chlorzoxazone (PMID 26599973)
- [5-fluoro-alpha-methyltryptamine results in decreased activity of CYP2E1 protein] which results in decreased metabolism of Chlorzoxazone (PMID 26599973)
- [5-fluorotryptamine analog results in decreased activity of CYP2E1 protein] which results in decreased metabolism of Chlorzoxazone (PMID 26599973)
- [5-methoxy-N,N-diisopropyltryptamine analog results in decreased activity of CYP2E1 protein] which results in decreased metabolism of Chlorzoxazone (PMID 26599973)
- [5-methyltryptamine analog results in decreased activity of CYP2E1 protein] which results in decreased metabolism of Chlorzoxazone (PMID 26599973)
- [7-methyltryptamine analog results in decreased activity of CYP2E1 protein] which results in decreased metabolism of Chlorzoxazone (PMID 26599973)
- Carbaryl inhibits the reaction [CYP2E1 protein results in increased hydroxylation of Chlorzoxazone] (PMID 22634058)
- chlorfluazuron inhibits the reaction [CYP2E1 protein results in increased hydroxylation of Chlorzoxazone] (PMID 22634058)
- [Chlormethiazole results in decreased activity of CYP2E1 protein] which results in decreased metabolism of Chlorzoxazone (PMID 26599973)
- Chlorpyrifos inhibits the reaction [CYP2E1 protein results in increased hydroxylation of Chlorzoxazone] (PMID 22634058)
- [Chlorzoxazone results in decreased activity of CYP2E1 protein] which results in decreased degradation of vanoxerine (PMID 11502731)
- CYP2E1 mRNA results in increased metabolism of Chlorzoxazone (PMID 29555536)
- [CYP2E1 mRNA results in increased metabolism of Chlorzoxazone] which results in increased chemical synthesis of 6-hydroxychlorzoxazone (PMID 29555536)
- CYP2E1 protein affects the hydroxylation of Chlorzoxazone (PMID 7747284)
- CYP2E1 protein affects the metabolism of Chlorzoxazone (PMID 12818727, 14586387, 15327588)
- CYP2E1 protein results in increased hydroxylation of Chlorzoxazone (PMID 12433797, 12690492, 15255802)
- CYP2E1 protein results in increased metabolism of Chlorzoxazone (PMID 12401345, 12464242, 15155557)
- [CYP2E1 protein results in increased metabolism of Chlorzoxazone] which results in increased chemical synthesis of 6-hydroxychlorzoxazone (PMID 23669205)
- CYP2E1 protein results in increased oxidation of Chlorzoxazone (PMID 10207612, 21964418)
- cypermethrin inhibits the reaction [CYP2E1 protein results in increased hydroxylation of Chlorzoxazone] (PMID 22634058)
- Disulfiram inhibits the reaction [CYP2E1 protein results in increased metabolism of Chlorzoxazone] (PMID 21915887)
- Disulfiram inhibits the reaction [[CYP2E1 protein results in increased metabolism of Chlorzoxazone] which results in increased chemical synthesis of 6-hydroxychlorzoxazone] (PMID 23669205)
- Fenitrothion inhibits the reaction [CYP2E1 protein results in increased hydroxylation of Chlorzoxazone] (PMID 22634058)
- fenvalerate inhibits the reaction [CYP2E1 protein results in increased hydroxylation of Chlorzoxazone] (PMID 22634058)
- Fomepizole inhibits the reaction [CYP2E1 protein results in increased metabolism of Chlorzoxazone] (PMID 21915887)
- [indopan analog results in decreased activity of CYP2E1 protein] which results in decreased metabolism of Chlorzoxazone (PMID 26599973)
- [indopan results in decreased activity of CYP2E1 protein] which results in decreased metabolism of Chlorzoxazone (PMID 26599973)
- isoproturon inhibits the reaction [CYP2E1 protein results in increased hydroxylation of Chlorzoxazone] (PMID 22634058)
- Malathion inhibits the reaction [CYP2E1 protein results in increased hydroxylation of Chlorzoxazone] (PMID 22634058)
- [Methoxydimethyltryptamines analog results in decreased activity of CYP2E1 protein] which results in decreased metabolism of Chlorzoxazone (PMID 26599973)
- [N,N-diallyl-5-methoxytryptamine results in decreased activity of CYP2E1 protein] which results in decreased metabolism of Chlorzoxazone (PMID 26599973)
- [N,N-diisopropyltryptamine analog results in decreased activity of CYP2E1 protein] which results in decreased metabolism of Chlorzoxazone (PMID 26599973)
- perfluorooctane sulfonic acid inhibits the reaction [CYP2E1 protein results in increased oxidation of Chlorzoxazone] (PMID 21964418)
- phenthoate inhibits the reaction [CYP2E1 protein results in increased hydroxylation of Chlorzoxazone] (PMID 22634058)
- profenofos inhibits the reaction [CYP2E1 protein results in increased hydroxylation of Chlorzoxazone] (PMID 22634058)
- [Tryptamines analog results in decreased activity of CYP2E1 protein] which results in decreased metabolism of Chlorzoxazone (PMID 26599973)
- INS protein inhibits the reaction [stearic acid results in increased hydroxylation of Chlorzoxazone] (PMID 26739624)
- NAT2 protein affects the metabolism of Chlorzoxazone (PMID 14586387)
- XDH protein affects the metabolism of Chlorzoxazone (PMID 14586387)

Effects on cell and tissue processes:
- Chlorzoxazone results in increased cell death, in Blood, Cell Line, Tumor (PMID 27099147)
- Chlorzoxazone results in increased cell death, in K562 Cells (PMID 27099147)
